Caffeine metabolism

ModelSEED model template for Gram-positive bacteria, version 7. Each reaction is followed by the functional roles that bring it into a model.

S-Adenosyl-L-methionine + Xanthosine <=> S-Adenosyl-homocysteine + 7-Methylxanthosine (rxn07707; conditional)
H2O + 7-Methylxanthosine <=> H+ + D-Ribose + 7-Methylxanthine (rxn07708; conditional)
S-Adenosyl-L-methionine + 7-Methylxanthine <=> S-Adenosyl-homocysteine + H+ + Theobromine (rxn07709; conditional)
S-Adenosyl-L-methionine + Theobromine <=> S-Adenosyl-homocysteine + H+ + Caffeine (rxn07710; conditional)
NADPH + O2 + H+ + Caffeine => H2O + NADP + Formaldehyde + Paraxanthine (rxn07729; conditional)
S-Adenosyl-L-methionine + Paraxanthine <=> S-Adenosyl-homocysteine + H+ + Caffeine (rxn07711; conditional)
NADH + O2 + H+ + Caffeine => H2O + NAD + Formaldehyde + Paraxanthine (rxn07744; conditional)
NADH + O2 + H+ + Paraxanthine => H2O + NAD + Formaldehyde + 7-Methylxanthine (rxn07747; conditional)
S-Adenosyl-L-methionine + 7-Methylxanthine <=> S-Adenosyl-homocysteine + H+ + Paraxanthine (rxn07712; gapfilling)
NADPH + O2 + H+ + Paraxanthine => H2O + NADP + Formaldehyde + 7-Methylxanthine (rxn07748; conditional)
NADH + O2 + H+ + 7-Methylxanthine => H2O + NAD + Formaldehyde + XAN (rxn07755; conditional)
H2O + O2 + 1-Methylxanthine => H2O2 + 1-Methyluric acid (rxn07732; conditional)
NADH + O2 + H+ + Caffeine => H2O + NAD + Formaldehyde + Theobromine (rxn07745; conditional)
NADH + O2 + H+ + Theobromine => H2O + NAD + Formaldehyde + 7-Methylxanthine (rxn07751; conditional)
NADPH + O2 + H+ + 7-Methylxanthine => H2O + NADP + Formaldehyde + XAN (rxn07756; conditional)
NADPH + O2 + H+ + Caffeine => H2O + NADP + Formaldehyde + Theobromine (rxn07746; conditional)
NADPH + O2 + H+ + Theobromine => H2O + NADP + Formaldehyde + 7-Methylxanthine (rxn07752; conditional)
H2O + O2 + 7-Methylxanthine => H2O2 + 7-Methyluric acid (rxn07769; conditional)
NADH + O2 + H+ + Paraxanthine => H2O + NAD + Formaldehyde + 1-Methylxanthine (rxn07749; conditional)
NADH + O2 + H+ + 1-Methylxanthine => H2O + NAD + Formaldehyde + XAN (rxn07759; conditional)
NADPH + O2 + H+ + Paraxanthine => H2O + NADP + Formaldehyde + 1-Methylxanthine (rxn07750; conditional)
NADPH + O2 + H+ + 1-Methylxanthine => H2O + NADP + Formaldehyde + XAN (rxn07760; conditional)
NADH + O2 + H+ + Theobromine => H2O + NAD + Formaldehyde + 3-Methylxanthine (rxn07753; conditional)
NADH + O2 + H+ + 3-Methylxanthine => H2O + NAD + Formaldehyde + XAN (rxn07757; conditional)
NADPH + O2 + H+ + Theobromine => H2O + NADP + Formaldehyde + 3-Methylxanthine (rxn07754; conditional)
NADPH + O2 + H+ + 3-Methylxanthine => H2O + NADP + Formaldehyde + XAN (rxn07758; conditional)
NADH + O2 + H+ + Caffeine => H2O + NAD + Formaldehyde + Theophylline (rxn07761; conditional)
NADH + O2 + H+ + Theophylline => H2O + NAD + Formaldehyde + 3-Methylxanthine (rxn07763; conditional)
NADPH + O2 + H+ + Caffeine => H2O + NADP + Formaldehyde + Theophylline (rxn07762; conditional)
NADPH + O2 + H+ + Theophylline => H2O + NADP + Formaldehyde + 3-Methylxanthine (rxn07764; conditional)
NADH + O2 + H+ + Theophylline => H2O + NAD + Formaldehyde + 1-Methylxanthine (rxn07765; conditional)
NADPH + O2 + H+ + Theophylline => H2O + NADP + Formaldehyde + 1-Methylxanthine (rxn07766; conditional)
H2O + O2 + Paraxanthine => H2O2 + 1,7-Dimethyluric acid (rxn07767; conditional)
H2O + O2 + Theobromine => H2O2 + 3,7-Dimethyluric acid (rxn07768; conditional)